One subsystem of iEcDH1_1363, a genome-scale metabolic model of Escherichia coli DH1: 16 reactions and 15 genes.
The model file names no subsystems; reactions are grouped by the subsystem or pathway that their identifiers have in BiGG, VMH, KEGG or MetaCyc, so a group may be only a fragment of its pathway.

1. Dihydroxy-acid dehydratase (2,3-dihydroxy-3-methylbutanoate), EC 4.2.1.9
   (R)-2,3-Dihydroxy-3-methylbutanoate -> 3-Methyl-2-oxobutanoate + H2O  (cytosol)
   Genes: EcDH1_4205

2. 2-isopropylmalate synthase, EC 2.3.3.13
   3-Methyl-2-oxobutanoate + Acetyl-CoA + H2O -> 3-Carboxy-3-hydroxy-4-methylpentanoate + CoA + H+  (cytosol)
   Genes: EcDH1_3524

3. 2-isopropylmalate hydratase, EC 4.2.1.33
   2-Isopropylmaleate + H2O <-> 3-Carboxy-3-hydroxy-4-methylpentanoate  (cytosol)
   Genes: EcDH1_3527 and EcDH1_3526

4. Valine transaminase, EC 2.6.1.42, 2.6.1.6
   2-Oxoglutarate + L-Valine <-> 3-Methyl-2-oxobutanoate + L-Glutamate  (cytosol)
   Genes: EcDH1_4206

5. Valine-pyruvate aminotransferase, EC 2.6.1.66
   3-Methyl-2-oxobutanoate + L-Alanine <-> Pyruvate + L-Valine  (cytosol)
   Genes: EcDH1_0138

6. 2-aceto-2-hydroxybutanoate synthase, EC 2.2.1.6
   2-Oxobutanoate + H+ + Pyruvate -> (S)-2-Aceto-2-hydroxybutanoate + CO2  (cytosol)
   Genes: (EcDH1_0033 and EcDH1_0032) or (EcDH1_3522 and EcDH1_3521)

7. Ketol-acid reductoisomerase (2-Acetolactate), EC 1.1.1.86
   (S)-2-Aceto-2-hydroxybutanoate + H+ + NADPH <-> (R)-2,3-Dihydroxy-3-methylpentanoate + NADP+  (cytosol)
   Genes: EcDH1_4202

8. Dihydroxy-acid dehydratase (2,3-dihydroxy-3-methylpentanoate), EC 4.2.1.9
   (R)-2,3-Dihydroxy-3-methylpentanoate -> (S)-3-Methyl-2-oxopentanoate + H2O  (cytosol)
   Genes: EcDH1_4205

9. Isoleucine transaminase, EC 2.6.1.42
   2-Oxoglutarate + L-Isoleucine <-> (S)-3-Methyl-2-oxopentanoate + L-Glutamate  (cytosol)
   Genes: EcDH1_4206

10. Leucine transaminase (irreversible), EC 2.6.1.42, 2.6.1.6, 2.6.1.67
   4-Methyl-2-oxopentanoate + L-Glutamate -> 2-Oxoglutarate + L-Leucine  (cytosol)
   Genes: EcDH1_4206 or EcDH1_3939

11. Acetolactate synthase, EC 2.2.1.6
   H+ + 2 Pyruvate -> (S)-2-Acetolactate + CO2  (cytosol)
   Genes: (EcDH1_0033 and EcDH1_0032) or (EcDH1_3522 and EcDH1_3521)

12. Ketol-acid reductoisomerase (2,3-dihydroxy-3-methylbutanoate), EC 1.1.1.86, 1.1.1.383
   (R)-2,3-Dihydroxy-3-methylbutanoate + NADP+ <-> (S)-2-Acetolactate + H+ + NADPH  (cytosol)
   Genes: EcDH1_4202

13. 3-isopropylmalate dehydrogenase, EC 1.1.1.85
   3-Carboxy-2-hydroxy-4-methylpentanoate + NAD+ -> 3-Carboxy-4-methyl-2-oxopentanoate + H+ + NADH  (cytosol)
   Genes: EcDH1_3525

14. 2-Oxo-4-methyl-3-carboxypentanoate decarboxylation, EC 1.1.1.85
   3-Carboxy-4-methyl-2-oxopentanoate + H+ -> 4-Methyl-2-oxopentanoate + CO2  (cytosol)
   Genes: none (spontaneous)

15. 3-isopropylmalate dehydratase, EC 4.2.1.33
   3-Carboxy-2-hydroxy-4-methylpentanoate <-> 2-Isopropylmaleate + H2O  (cytosol)
   Genes: EcDH1_3527 and EcDH1_3526

16. L-threonine deaminase, EC 4.3.1.19
   L-Threonine -> 2-Oxobutanoate + Ammonium  (cytosol)
   Genes: EcDH1_0586 or EcDH1_4204

Subsystem: Valine, leucine, and isoleucine metabolism